rutin degradation (MetaCyc pathway; reactions matched in BKMS-react)

-  (EC 3.2.1); beta-rutinosidase (EC 3.2.1.B31): rutin + H2O = quercetin + rutinose
   note: natural substrates
   ids: MetaCyc RXN-12530; BRENDA BR50704
-  (EC 3.1.1): 2-protocatechuoylphloroglucinolcarboxylate + H2O = phloroglucinol carboxylate + protocatechuate + H+
   note: natural substrates
   ids: MetaCyc RXN-12531
- quercetin 2,3-dioxygenase (EC 1.13.11.24) [Homo sapiens PIR; Mus musculus Pir; Escherichia coli K-12 yhhW; Bacillus subtilis subsp. subtilis str. 168 qdoI]: quercetin + O2 = 2-(3,4-dihydroxybenzoyloxy)-4,6-dihydroxybenzoate + CO + H+
   note: natural substrates
   ids: KEGG R02156; MetaCyc QUERCETIN-23-DIOXYGENASE-RXN; SABIO-RK 2135; BRENDA BR40481
Gene names in square brackets are Swiss-Prot proteins with that EC number.